Regulon: AdcR regulon
Organism: Streptococcus agalactiae 2603V/R
Source: RegPrecise 3
Regulator type: Transcription factor
Regulation mode: repressor
Size: 16 genes in 9 operons
Method: comparative genomics reconstruction; positions are relative to the first gene's start codon
Biological process: Zinc homeostasis
Effector: Zinc ion, (Zn2+)
Regulator family: MarR
Regulator locus tag: SAG0154
Regulog: AdcR - Streptococcaceae

Regulated operons:
- dppA-dppB-dppC-dppD-dppE. Site: AATTAACCAGTTAAGT at -98 (score 5.8). Genes: dppA (SAG0187): Predicted dipeptide-binding ABC transporter, substrate-binding protein; dppB (SAG0188): Predicted dipeptide-binding ABC transporter, permease protein 1; dppC (SAG0189): Predicted dipeptide-binding ABC transporter, permease protein 2; dppD (SAG0190): Predicted dipeptide-binding ABC transporter, ATP-binding protein 1; dppE (SAG0191): Predicted dipeptide-binding ABC transporter, ATP-binding protein 2.
- rpsN2. Site: ACTTATCCAGTTAACA at -137 (score 5). Genes: rpsN2 (SAG1754): Small subunit ribosomal protein S14, zinc-independent.
- inlA. Site: AATTAACTAGTTAACT at -45 (score 5.9). Genes: inlA (SAG0907): Predicted internalin A precursor.
- adcR-adcC-adcB. Site: AATTTACTGGTTAACA at -30 (score 5.5). Genes: adcR (SAG0154): Zinc homeostasis trancsriptional regulator AdcR, MarR family; adcC (SAG0155): Zinc ABC transporter, ATP-binding protein; adcB (SAG0156): Zinc ABC transporter, permease protein.
- adcA. Site: TATTAACCGGTAAATA at -41 (score 5.5). Genes: adcA (SAG0535): Zinc ABC transporter, substrate-binding protein.
- cspZ. Site: ACTTAACCGGTTAATT at -52 (score 5.6). Genes: cspZ (SAG0771): Emm-like cell surface protein.
- adhB1. Site: GATTAACCGGTTAAGA at -128 (score 5.2). Genes: adhB1 (SAG0054): Alcohol dehydrogenase, zinc dependent (EC 1.1.1.1).
- lmb2. Site: TATTAACTGGTTAAGT at -40 (score 5.5). Genes: lmb2 (SAG1938): Laminin-binding surface lipoprotein.
- lmb-phtD. Site: AATTAACTGGTTAATA at -45 (score 5.9). Genes: lmb (SAG1234): Laminin-binding surface lipoprotein; phtD (SAG1233): Histidine triad protein.
